GUK1
Organism: Homo sapiens
Identifier: Q16774
Protein name: Guanylate kinase

Regulation collected from pathway and interaction resources:
E2F4 (Transcription factor E2F4) regulates transcription of GUK1 [HTRIdb; PMID 17531812]

Intercellular roles and location: intracellular